Curated chemical-gene interactions, Comparative Toxicogenomics Database
Organism: Drosophila melanogaster

Interactions in context:
- ALPHA-EST7 protein results in increased hydrolysis of and results in decreased susceptibility to the compound (PMID 15857765)
- CYC protein results in decreased susceptibility to the compound (PMID 20348229)
- HR96 protein results in decreased susceptibility to the compound (PMID 20348229)
- [PDP1 protein results in increased expression of HR96 protein] which results in decreased susceptibility to the compound (PMID 20348229)
- MDR50 mRNA results in increased susceptibility to the compound (PMID 28803989)
- MDR65 mRNA results in decreased susceptibility to the compound (PMID 28803989)
- NACP60E protein affects the reaction [PARA protein mutant form results in decreased susceptibility to the compound] (PMID 25687544)
- PARA protein mutant form results in decreased susceptibility to the compound (PMID 25687544)
- the compound results in decreased activity of [PARA protein binds to TIPE protein] (PMID 9236205)
- PDP1 protein results in decreased susceptibility to the compound (PMID 20348229)

Compound: Permethrin (MeSH D026023)
